MNXR195474: 3-isopropylmalate hydro-lyase

Reaction: 2-isopropylmaleate + H2O = (2R,3S)-3-isopropylmalate
Mass and charge balanced.
Compounds:
- 2-isopropylmaleate (MNXM1368661; chebi:58085), C7H8O4, charge -2, SMILES CC(C)/C(=C/C(=O)[O-])C(=O)[O-]
- H2O (WATER; mnx:WATER), H2O, charge 0, SMILES [H]O[H]
- (2R,3S)-3-isopropylmalate (MNXM741109; chebi:35121), C7H10O5, charge -2, SMILES CC(C)[C@H](C(=O)[O-])[C@@H](O)C(=O)[O-]
EC numbers: 4.2.1.33 (3-isopropylmalate dehydratase)

The same reaction in each source database:
- KEGG R04001 (3-isopropylmalate hydro-lyase): (2R,3S)-3-Isopropylmalate <=> 2-Isopropylmaleate + H2O
- MetaCyc RXN-8991 (3-isopropylmalate dehydratase; (2R,3S)-3-isopropylmalate hydro-lyase; (2R,3S)-3-isopropylmalate hydro-lyase (2-isopropylmaleate-forming); 3-isopropylmalate hydro-lyase; alpha-isopropylmalate isomerase; beta-isopropylmalate dehydratase): (2R,3S)-3-isopropylmalate <=> 2-isopropylmaleate + H2O
- Rhea 10676: (2R,3S)-3-isopropylmalate = 2-isopropylmaleate + H2O
- SABIO-RK 3736: 3-Isopropylmalate = H2O + 2-Isopropylmaleate
- ModelSEED rxn02811 (3-Isopropylmalate hydro-lyase; (2R,3S)-3-isopropylmalate hydro-lyase; (2R,3S)-3-isopropylmalate hydro-lyase (2-isopropylmaleate-forming); 3-isopropylmalate dehydratase; 3-isopropylmalate dehydratase large subunit; 3-isopropylmalate hydro-lyase; R04001; alpha-isopropylmalate isomerase; beta-isopropylmalate dehydratase; isopropylmalate isomerase): 3-Isopropylmalate = H2O + 2-Isopropylmaleate
- ModelSEED rxn33015 (isopropylmalate isomerase; (2R,3S)-3-isopropylmalate hydro-lyase; (2R,3S)-3-isopropylmalate hydro-lyase (2-isopropylmaleate-forming); 3-Isopropylmalate hydro-lyase; 3-isopropylmalate dehydratase; 3-isopropylmalate dehydratase large subunit; 3-isopropylmalate hydro-lyase; RXN-8991.d; alpha-isopropylmalate isomerase; beta-isopropylmalate dehydratase): 3-Isopropylmalate = H2O + 2-Isopropylmaleate
- VMH IPPMIa: 3-Carboxy-2-hydroxy-4-methylpentanoate => Water + 2-Isopropylmaleate
